Pathway figure: AChR clustering and dispersal pathways
Paper: The Neuromuscular Junction in Health and Disease: Molecular Mechanisms Governing Synaptic Formation and Homeostasis. Pedro M. Rodríguez Cruz, et al. Front Mol Neurosci. 2020;13:610964. PMC7744297, F2
Possible Homo sapiens genes, matched automatically to the figure's text: LRP4, MUSK, DOK7, CRK, CRKL, CDK5

Caption: Schematic representation of the AChR clustering and dispersal pathways. Upon the release of agrin by the nerve terminal, agrin binds to LRP4 resulting in MuSK activation () and recruitment of DOK7 and Crk/CrkL () that further stimulates MuSK activation. The signal is propagated downstream, which results in the clustering of the AChRs by the cytoplasmic anchoring protein rapsyn. By contrast, ACh disperses AChR clusters not stabilized by agrin signaling. A cyclin-dependent kinase (CdK5) mechanism is thought to drive this pathway through the interaction of rapsyn and the calcium-dependent protease calpain (). Calpain activity promotes the cleavage of p35 to p25 (), an activator of CdK5. On the other hand, rapsyn behaves as a calpain suppressor, thus stabilizing AChR clusters. It is thought that on synaptogenic induction, new synthesized AChRs may be transported and delivered to the nascent postsynaptic sites for insertion, together with AChRs endocytosed from the spontaneous AChR clusters. Synapse specific transcription in subsynaptic nuclei by different transcription factors and specific promoter elements in synaptic genes such as GABP () and Erm () is also key to achieve a high concentration of AChRs in synaptic sites. VGNa+C, volgated-gated Na+ channel.
